# hsa-miR-138-2-3p

Organism: Homo sapiens
Source: DIANA-TarBase

Experimentally supported targets (54):
CSDE1, FGF2, SLC7A11, CAP1, WDR73, TSHZ2, KIAA1549L, SPARC, OGFOD1, TGFBR2, SEC31A, ADNP, CCND1, PDE7B, PRKAR1A, METAP1, HEATR5A, RPRD1A, CSNK1A1, CEMIP, EMP1, TPR, NXF1, PRKAR2A, ATM,
MYCBP2, GPAM, SNAPC3, ZNF644, RPS4X, GSK3B, HIF1AN, POSTN, SLC4A7, ETNK1, FXR1, ADARB1, RBMS1, PLXNC1, RAB23, IL6ST, CLIC4, SYNE1, IL13RA1, ATF7IP, TRIM59, ARPP19, MAP1B, CD59, SEC61A1,
PRKDC, DAB2, MAP4, SP3
